iECABU_c1320: Lipopolysaccharide Biosynthesis,  Recycling
Organism: Escherichia coli ABU 83972
8 reactions and 4 genes.

1. Glucosyltransferase I LPS R1 core synthesis (GLCR1TRB1)
   R1 glucosyl inner core oligosaccharide lipid A with laurate + UDPglucose -> R1 glucosyl glucosyl inner core oligosaccharide lipid A with laurate + H+ + UDP  (cytosol)
   Genes: ECABU_c40640

2. Galactosyltransferase I  LPS R1 core synthesis (GALR1TRB1)
   R1 glucosyl glucosyl glucosyl inner core oligosaccharide lipid A with laurate + UDPgalactose -> R1 galactosyl glucosyl glucosyl glucosyl inner core oligosaccharide lipid A with laurate + H+ + UDP  (cytosol)
   Genes: ECABU_c40670

3. Galactosyltransferase II  LPS R1 core synthesis (GALR1TRB2)
   R1 galactosyl glucosyl glucosyl glucosyl inner core oligosaccharide lipid A with laurate + UDPgalactose -> Core oligosaccharide lipid A with laurate + H+ + UDP  (cytosol)
   Genes: ECABU_c40650

4. LPS heptose kinase II  LPS core synthesis (HEPKB2)
   ATP + Heptosyl phospho heptosyl heptosyl kdo2 lipidA with laurate -> ADP + H+ + R1 inner core oligosaccharide lipid A E coli with laurate  (cytosol)
   Genes: ECABU_c40660

5. LPS heptose kinase II  LPS core synthesis (HEPKA2)
   ATP + Heptosyl-phospho-heptosyl-heptosyl-kdo2-lipidA -> ADP + H+ + R1 inner core oligosaccharide lipid A E coli  (cytosol)
   Genes: ECABU_c40660

6. Glucosyltransferase I LPS R1 core synthesis (GLCR1TRA1)
   R1 glucosyl inner core oligosaccharide lipid A + UDPglucose -> R1 glucosyl glucosyl inner core oligosaccharide lipid A + H+ + UDP  (cytosol)
   Genes: ECABU_c40640

7. Galactosyltransferase I  LPS R1 core synthesis (GALR1TRA1)
   R1 glucosyl glucosyl glucosyl inner core oligosaccharide lipid A + UDPgalactose -> R1 galactosyl glucosyl glucosyl glucosyl inner core oligosaccharide lipid A + H+ + UDP  (cytosol)
   Genes: ECABU_c40670

8. Galactosyltransferase II  LPS R1 core synthesis (GALR1TRA2)
   R1 galactosyl glucosyl glucosyl glucosyl inner core oligosaccharide lipid A + UDPgalactose -> Core oligosaccharide lipid A + H+ + UDP  (cytosol)
   Genes: ECABU_c40650